Pathway: L-valine biosynthesis
Organism: Rickettsia typhi (strain ATCC VR-144 / Wilmington)

Class: Amino-acid biosynthesis

Sub-pathway: L-valine from pyruvate
Step 4 of 4: Probable branched-chain-amino-acid aminotransferase, gene ilvE (RT0414), UniProt Q9AKE5, EC 2.6.1.42
  L-leucine + 2-oxoglutarate = 4-methyl-2-oxopentanoate + L-glutamate [RHEA:18321]
  L-isoleucine + 2-oxoglutarate = (S)-3-methyl-2-oxopentanoate + L-glutamate [RHEA:24801]
  L-valine + 2-oxoglutarate = 3-methyl-2-oxobutanoate + L-glutamate [RHEA:24813]
  Cofactors: pyridoxal 5'-phosphate
  Function: Acts on leucine, isoleucine and valine.
